Complex: Inositol phosphorylceramide synthase complex
Organism: Saccharomyces cerevisiae S288C
Complex Portal accession: CPX-2894
Also called: ICP synthase complex

Catalyzes the addition of a phosphorylinositol group onto the 1-OH position of ceramide to form inositol phosphorylceramide, an essential step in forming the inositol-phosphate head group of sphingolipids. Sphingolipids are a structurally diverse class of membrane lipids implicated in a number of cell signaling functions.

Gene Ontology: inositol phosphoceramide synthase complex (GO:0070916); inositol phosphoceramide synthase activity (GO:0045140); inositol phosphoceramide metabolic process (GO:0006673); sphingolipid biosynthetic process (GO:0030148)

Components:
1. AUR1 (Inositol phosphorylceramide synthase catalytic subunit AUR1, UniProt P36107)
2. KEI1 (Inositol phosphorylceramide synthase regulatory subunit KEI1, UniProt Q06346)

EC: 2
Evidence: physical interaction evidence used in manual assertion (ECO:0000353); intact:EBI-9084875
References: PMID 19726565